Organism: Homo sapiens
Source: CellChatDB complex, pathway

Members (13):
- EFNA1, EFNA2, EFNA3, EFNA4, EFNA5, EPHA1, EPHA2, EPHA3, EPHA4, EPHA5, EPHA7, EPHA8, EPHB2

Category: EPHA